Curated chemical-gene interactions, Comparative Toxicogenomics Database
Organism: Mus musculus

The compound analog results in decreased expression of protein:
- Tnf (PMID 12361395)

Compound: 9-anilinoacridine (MeSH C022202)
